Glycolysis/Gluconeogenesis in Shigella boydii Sb227
Subsystem of iSBO_1134, a genome-scale metabolic model of Shigella boydii Sb227. It holds 21 reactions and 30 genes.

- D-Glycerate 2-phosphate <-> H2O + Phosphoenolpyruvate in the cytosol. Enolase (EC 4.2.1.11), encoded by eno. Rhea 10166, 10165; KEGG R00658; MetaNetX MNXR97932.
- ADP + H+ + Phosphoenolpyruvate -> ATP + Pyruvate in the cytosol. Pyruvate kinase (EC 2.7.1.40), encoded by pykA or pykF. Rhea 18160, 18159; KEGG R00200; MetaNetX MNXR103371.
- CoA + NAD+ + Pyruvate -> Acetyl-CoA + CO2 + NADH in the cytosol. Pyruvate dehydrogenase (EC 1.8.1.4, 1.2.1.51, 1.2.4.1, 2.3.1.12), encoded by aceE and aceF and lpdA. Rhea 28043, 28045; KEGG R00209; MetaNetX MNXR102425.
- ATP + H2O + Pyruvate -> AMP + 2 H+ + Phosphoenolpyruvate + Phosphate in the cytosol. Phosphoenolpyruvate synthase (EC 2.7.9.2), encoded by ppsA. Rhea 11364, 11367; KEGG R00199; MetaNetX MNXR103140.
- D-Glycerate 2-phosphate <-> 3-Phospho-D-glycerate in the cytosol. Phosphoglycerate mutase (EC 5.4.2.1, 5.4.2.11, 5.4.2.12), encoded by yibO or gpmB or gpmA. Rhea 15902, 15903; KEGG R01518; MetaNetX MNXR102547.
- 3-Phospho-D-glycerate + ATP <-> 3-Phospho-D-glyceroyl phosphate + ADP in the cytosol. Phosphoglycerate kinase (EC 2.7.2.3), encoded by pgk. Rhea 14801, 14804; KEGG R01512; MetaNetX MNXR102538.
- Glyceraldehyde 3-phosphate + NAD+ + Phosphate <-> 3-Phospho-D-glyceroyl phosphate + H+ + NADH in the cytosol. Glyceraldehyde-3-phosphate dehydrogenase (EC 1.2.1.12, 1.2.1.59), encoded by gapA. Rhea 10303, 10300; KEGG R01061; MetaNetX MNXR100040.
- D-Fructose 6-phosphate <-> Dihydroxyacetone + Glyceraldehyde 3-phosphate in the cytosol. Fructose 6-phosphate aldolase (EC 4.1.2), encoded by mipB or talC. Rhea 28002, 28003; MetaNetX MNXR99075.
- D-Fructose 1,6-bisphosphate <-> Dihydroxyacetone phosphate + Glyceraldehyde 3-phosphate in the cytosol. Fructose-bisphosphate aldolase (EC 4.1.2.13), encoded by SBO_0918 or fba. Rhea 14729, 14732; KEGG R01068; MetaNetX MNXR99459.
- Dihydroxyacetone phosphate <-> Glyceraldehyde 3-phosphate in the cytosol. Triose-phosphate isomerase (EC 5.3.1.1), encoded by tpiA. Rhea 18587, 18588; KEGG R01015; MetaNetX MNXR104918.
- D-Fructose 1,6-bisphosphate + H2O -> D-Fructose 6-phosphate + Phosphate in the cytosol. Fructose-bisphosphatase (EC 3.1.3.11), encoded by glpX or fbp or yggF. Rhea 11067, 11065; MetaNetX MNXR99465.
- ATP + D-Fructose 6-phosphate -> ADP + D-Fructose 1,6-bisphosphate + H+ in the cytosol. Phosphofructokinase (EC 2.7.1.11), encoded by pfkA or pfkB. Rhea 16111, 16109; MetaNetX MNXR102507.
- D-Glucose 6-phosphate <-> D-Fructose 6-phosphate in the cytosol. Glucose-6-phosphate isomerase (EC 5.3.1.9), encoded by pgi. MetaNetX MNXR102535.
- D-Glucose 6-phosphate + H2O -> D-Glucose + Phosphate in the cytosol. Glucose-6-phosphate phosphatase (EC 3.1.3.9, 3.1.3.58), encoded by SBO_0712. Rhea 16691, 16689; KEGG R00303; MetaNetX MNXR99912.
- ATP + D-Glucose -> ADP + D-Glucose 6-phosphate + H+ in the cytosol. Hexokinase (D-glucose:ATP) (EC 2.7.1.1, 2.7.1.2), encoded by glk. Rhea 17827, 17828; KEGG R00299; MetaNetX MNXR100612.
- Branching glycogen -> Glycogen in the cytosol. Glycogen debranching enzyme (bglycogen -> glycogen) (EC 2.4.1.18), encoded by glgX. MetaNetX MNXR100155.
- Glycogen -> Branching glycogen in the cytosol. 1,4-alpha-glucan branching enzyme (glycogen -> bglycogen) (EC 2.4.1.18), encoded by glgB. MetaNetX MNXR100155.
- Branching glycogen + Phosphate -> D-Glucose 1-phosphate in the cytosol. Glycogen phosphorylase (EC 2.4.1.1), encoded by malP. MetaNetX MNXR100215.
- ATP + D-Glucose 1-phosphate + H+ -> ADPglucose + Diphosphate in the cytosol. Glucose-1-phosphate adenylyltransferase (EC 2.7.7.27), encoded by glgC. Rhea 12122, 12121; KEGG R00948; MetaNetX MNXR100243.
- ADPglucose -> ADP + Glycogen + H+ in the cytosol. Glycogen synthase (ADPGlc) (EC 2.4.1.21), encoded by glgA. MetaNetX MNXR100223.
- Glycogen + Phosphate -> D-Glucose 1-phosphate in the cytosol. Glycogen phosphorylase, encoded by malP. MetaNetX MNXR100214.

Genes: eno, mipB, talC, SBO_0918, fba, glpX, fbp, yggF, SBO_0712, gapA, glgX, glgC, glgB, malP, glgA, glk, aceE, aceF, lpdA, ppsA, pfkA, pfkB, pykA, pykF, pgi, pgk, yibO, gpmB, gpmA, tpiA